MNXR172518: D-2-hydroxyacid dehydrogenase (NAD(+))

Reaction: NADH + 3-methyl-2-oxopentanoate + H(+) = (2R)-hydroxy-3-methylpentanoate + NAD(+)
Mass and charge balanced.
EC numbers: 1.1.1.345 (D-2-hydroxyacid dehydrogenase (NAD(+)))

The same reaction in each source database:
- SABIO-RK 14683: NADH + H+ + 3-Methyl-2-oxopentanoate = NAD+ + D-2-Hydroxy-3-methylpentanoate
